Organism: Homo sapiens
Source: UniProt family, family

Members (3):
1. ASPH, ASPHD1, ASPHD2

Category: Aspartyl/asparaginyl beta-hydroxylase